Relations of Homo sapiens KDM4C in Comparative Toxicogenomics Database, through Pathway Commons
Pathway Commons computed the links between genes from records about chemicals. Many just mean that two genes share a chemical or a treatment in the cited papers.

KDM4C has its expression controlled by NOG [PMID 27188386].
KDM4C is affected by (-)-epigallocatechin 3-gallate [PMID 22079256]; N(alpha)-methyl-L-tryptophan [PMID 31054353]; Resveratrol [PMID 23557933]; Zinc deficiency [PMID 18593933]; acrolein [PMID 32699268]; aflatoxin B1 [PMID 20106945, 22100608]; all-trans-retinoic acid [PMID 33167477]; alpha-pinene [PMID 32699268]; aristolochic acid A [PMID 33212167]; atrazine [PMID 22378314]; belinostat [PMID 27188386]; benzo[a]pyrene [PMID 20064835, 20106945, 21632981, 21714911, 22316170, 26238291 and 2 more]; benzo[a]pyrene diol epoxide I [PMID 26238291]; bisphenol A [PMID 31601247]; butanal [PMID 26079696]; caffeine [PMID 35688186]; cisplatin [PMID 24280081, 27392435, 27594783]; dorsomorphin [PMID 27188386]; doxorubicin [PMID 29803840]; nitric oxide [PMID 23546878]; ozone [PMID 32699268]; paracetamol [PMID 22230336]; pentanal [PMID 26079696]; phenylmercury acetate [PMID 26272509, 27188386]; potassium chromate [PMID 22079256].
KDM4C is affected by sodium arsenite [PMID 32844245]; succimer [PMID 26378955]; sunitinib [PMID 31533062]; trichostatin A [PMID 24935251]; valproic acid [PMID 23179753, 24383497, 24935251, 25979313, 26272509, 27188386]; volatile organic compound [PMID 32699268].